CHST1: pathway-derived functional interactions
Reactome functional interaction network. Organism: Homo sapiens.

- CHST1 acts on [catalysis] ACAN, FMOD, KERA, LUM, OGN, OMD, PRELP.